A biosynthetic gene cluster
Organism: Streptomyces sp. CS149 (NCBI taxon 2109332)
Biosynthetic class: PKS
Locus: LT986736.1. Evidence linking the locus to the compound: Knock-out studies
Annotation: completeness complete, quality questionable.

Genes, in cluster order
sipR1 (964 aa, - strand): LuxR_family_transcriptional_regulator. predicted role: regulatory
sipS3 (328 aa, - strand): Nucleoside-diphosphate sugar epimerase. predicted role: biosynthetic, additional; domain order NAD_binding_4
sipS2 (407 aa, - strand): nucleotide-glucose-dehydrogenase. predicted role: biosynthetic, additional
sipS1 (226 aa, - strand): N-acetylglucosaminyl deacetilase. predicted role: biosynthetic, additional; domains PIG-L
sipP5 (3811 aa, + strand): Type I Modular PKS. predicted role: biosynthetic; domain order PKS_KS(Modular-KS) - PKS_AT - PKS_DH - PKS_KR - PKS_PP - PKS_KS(Modular-KS) - PKS_AT - PKS_DH - PKS_KR - PKS_PP - Thioesterase
sipIB3 (445 aa, + strand): crotonyl-CoA_carboxylase_/_reductase. predicted role: biosynthetic, additional; domain order PKS_ER
sipIB1 (336 aa, + strand): 3-oxoacyl-(acyl_carrier_protein)_synthase_III. predicted role: biosynthetic, additional; domains fabH
SipIB2 (283 aa, + strand): 3-hydroxybutyryl-CoA_dehydrogenase. predicted role: biosynthetic, additional
sipS15 (327 aa, + strand): glycosyltransferase,_MGT_family. predicted role: biosynthetic, additional; domains MGT
sipP4 (1626 aa, + strand): Type I Modular PKS. predicted role: biosynthetic; domain order PKS_Docking_Nterm - PKS_KS(Modular-KS) - PKS_AT - PKS_KR - PKS_PP - PKS_Docking_Cterm
sipP3 (3632 aa, + strand): Type I Modular PKS. predicted role: biosynthetic; domain order PKS_Docking_Nterm - PKS_KS(Modular-KS) - PKS_AT - PKS_DH - PKS_KR - PKS_PP - PKS_KS(Modular-KS) - PKS_AT - PKS_DH - PKS_KR - ACP - PKS_Docking_Cterm
sipR2 (255 aa, - strand): TetR_family_transcriptional_regulator. predicted role: regulatory
sipT2 (336 aa, + strand): ABC_transporter_ATP-binding_protein. predicted role: transport
sipT1 (265 aa, + strand): ABC-2_type_transporter. predicted role: transport
sipB (262 aa, - strand): thioesterase. predicted role: biosynthetic, additional; domain order Thioesterase
sipP2 (5528 aa, + strand): Type I Modular PKS. predicted role: biosynthetic; domain order PKS_Docking_Nterm - PKS_KS(Modular-KS) - PKS_AT - PKS_DH - PKS_KR - ACP - PKS_KS(Modular-KS) - PKS_AT - PKS_DH - PKS_KR - ACP - PKS_KS(Modular-KS) - PKS_AT - PKS_DH - PKS_KR - PKS_PP - PKS_Docking_Cterm
sipP1 (3816 aa, + strand): Type I Modular PKS. predicted role: biosynthetic; domain order ACP - PKS_KS(Modular-KS) - PKS_AT - PKS_DH - PKS_KR - ACP - PKS_KS(Modular-KS) - PKS_AT - PKS_DH - PKS_KR - ACP - PKS_Docking_Cterm
sipO1 (398 aa, - strand): cytochrome_P450. predicted role: biosynthetic, additional; domains p450
sipL7 (549 aa, - strand): AMP-dependent_synthetase_and_ligase. predicted role: biosynthetic, additional; domain order AMP-binding
sipL6 (79 aa, + strand): acyl_carrier_protein. predicted role: biosynthetic, additional; domain order PP-binding
sipL1 (559 aa, + strand): AMP-dependent_synthetase_and_ligase. predicted role: biosynthetic, additional; domain order AMP-binding
sipL2 (332 aa, - strand): malonyl_CoA-acyl_carrier_protein_transacylase. predicted role: biosynthetic, additional; domain order PKS_AT
sipL3 (464 aa, - strand): aminotransferase. predicted role: biosynthetic, additional; domain order Aminotran_1_2
sipL4 (449 aa, - strand): lysine 2,3-aminomutase
sipL5 (305 aa, - strand): L-proline amide hydrolase. predicted role: biosynthetic, additional; domains PF00561, Abhydrolase_6
sipS4 (431 aa, + strand): glycosyltransferase,_MGT_family. predicted role: biosynthetic; domains MGT
sipS7 (356 aa, + strand): glucose-1-phosphate_thymidylyltransferase. predicted role: biosynthetic, additional; domains NTP_transf_3
sipS6 (349 aa, + strand): dTDP-glucose 4,6-dehydratase. predicted role: biosynthetic, additional; domain order NAD_binding_4
sipS10 (454 aa, + strand): NDP-hexose 2,3-dehydratase
sipS8 (242 aa, - strand): N-methyltransferase. predicted role: biosynthetic, additional
sipS9 (388 aa, + strand): glycosyltransferase,_MGT_family. predicted role: biosynthetic; domains MGT
sipS5a (422 aa, - strand): C-methyltransferase
sipO2 (438 aa, + strand): cytochrome_P450. predicted role: biosynthetic, additional; domains p450
sipS14 (429 aa, + strand): glycosyltransferase,_MGT_family. predicted role: biosynthetic; domains MGT
sipS11 (338 aa, + strand): NDP-hexose-3-ketoreductase. predicted role: biosynthetic, additional
sipS13 (396 aa, + strand): dTDP-4-dehydro-6-deoxyglucose aminotransferase. predicted role: biosynthetic, additional; domain order Aminotran_1_2

References: PMID 30006405, PMID 579753

This cluster makes sipanmycin (MIBiG BGC0001452).

Compounds
sipanmycin: C46H71N3O8; bioactivity: antibacterial, cytotoxic; structure evidence: NMR